hypothetical protein (PA4467)

Organism: Pseudomonas aeruginosa PAO1
Location: Cytoplasmic Membrane
General function: transmembrane transport, metal ion transport
Specific function: metal ion transmembrane transporter activity

Gene Ontology
Component: membrane
Function: metal ion transmembrane transporter activity
Process: transmembrane transport; metal ion transport